Automatic matches of the figure's words to Homo sapiens gene names (unchecked): C5AR1, C5AR2, CPB2, C4B
Automatic matches of the figure's words to Mus musculus gene names (unchecked): C5ar1, C5ar2, Cpb2, C3, C4b

Caption: Macrophages (and monocytes) express C3aR, C5aR1 and C5aR2 (A). In response to E. coli infection, bacteria bind pre-existing antibodies thereby causing activation of the classical complement pathway leading to production of C3a, C5a and membrane attack complex (B). C3a binds to C3aR on macrophages generating resolving macrophages and C5a binds to C5aR1 and C5aR2 on macrophages and neutrophils leading to their activation and degranulation (C). In Cpn−/− mice the lack of CPN will cause increased levels of C5a leading to increased numbers of proinflammatory macrophages and neutrophils while CPB2 will inactivate C3a reducing the number of resolving macrophages and decreased survival (D). In Cpb2−/− mice lacking CPB2, there will be increased levels of C3a resulting in more resolving macrophages while CPN inactivates C5a reducing numbers of proinflammatory macrophages and neutrophils and increasing survival (E). Created with BioRender.com
Paper: Deficiencies of CPN and CPB2 have opposite effects in a virulent mouse E. coli sepsis model. Qin Zhou, et al. J Thromb Haemost. 2025 Sep;23(9). PMC12212749, F6
Pathway figure: Effects of CPB2 and CPN on complement anaphylatoxins
